ASNA1: innate immunity interactions
Curated in InnateDB. Organism: Homo sapiens.

ASNA1 interacts with ASPH (physical association). two hybrid, PMID 25416956
ASNA1 interacts with GPX7 (physical association). two hybrid, PMID 25416956
ASNA1 interacts with HILPDA (physical association). two hybrid, PMID 25416956